Increased Mortality
Key event 351, AOP-Wiki

Level of organisation: Population
Component: process mortality (D009026), action increased
Upstream events: Respiratory distress/arrest; Acetylcholinesterase (AchE) Inhibition; Increased, Ataxia, paralysis, or hyperactivity; Increased, cardiac arrthymia; N/A, Ataxia, paralysis, or hyperactivity; Occurrence, cardiac arrhythmia; Reduced, Swimming performance; Reduced, Posterior swim bladder inflation; Induction, Somatic muscle paralysis; Inhibition, Feeding; Impaired coordination and movement; Increase, the risk of acute respiratory failure; Altered, Visual function; Reduced, Hearing; Increased, Kidney Failure; Sensory axonal peripheral neuropathy; Increase, Renal pathology due to VTG deposition; Increase, Malformations
Downstream events: Decrease, Population growth rate; Decreased, population 1
Taxa (evidence): all species (high)
Life stages: All life stages (high)
Sex: Unspecific (moderate)

Part of:
- Acetylcholinesterase inhibition leading to acute mortality (AOP 16, as adverse outcome)
- Axonal sodium channel modulation leading to acute mortality (AOP 96, as adverse outcome)
- Altered ion channel activity leading impaired heart function (AOP 104, as adverse outcome)
- Glutamate-gated chloride channel activation leading to acute mortality (AOP 113, as adverse outcome)
- Organic anion transporter (OAT1) inhibition leading to renal failure and mortality (AOP 138, as adverse outcome)
- Deiodinase 2 inhibition leading to increased mortality via reduced posterior swim bladder inflation (AOP 155, as adverse outcome)
- Deiodinase 2 inhibition leading to increased mortality via reduced anterior swim bladder inflation (AOP 156, as adverse outcome)
- Deiodinase 1 inhibition leading to increased mortality via reduced posterior swim bladder inflation (AOP 157, as adverse outcome)
- Deiodinase 1 inhibition leading to increased mortality via reduced anterior swim bladder inflation (AOP 158, as adverse outcome)
- Thyroperoxidase inhibition leading to increased mortality via reduced anterior swim bladder inflation (AOP 159, as adverse outcome)
- Ionotropic gamma-aminobutyric acid receptor activation mediated neurotransmission inhibition leading to mortality (AOP 160, as adverse outcome)
- Glutamate-gated chloride channel activation leading to neurotransmission inhibition associated mortality (AOP 161, as adverse outcome)
- Cyclooxygenase 1 (COX1) inhibition leading to renal failure and mortality (AOP 177, as adverse outcome)
- unknown MIE leading to renal failure and mortality (AOP 186, as adverse outcome)
- Acetylcholinesterase Inhibition leading to Acute Mortality via Impaired Coordination & Movement​ (AOP 312, as adverse outcome)
- Binding of SARS-CoV-2 to ACE2 receptor leading to acute respiratory distress associated mortality (AOP 320, as adverse outcome)
- Thyroperoxidase inhibition leading to altered visual function via altered retinal layer structure (AOP 363, as adverse outcome)
- Thyroperoxidase inhibition leading to altered visual function via decreased eye size (AOP 364, as adverse outcome)
- Thyroperoxidase inhibition leading to altered visual function via altered photoreceptor patterning (AOP 365, as adverse outcome)
- Dysregulated prolonged Toll Like Receptor 9 (TLR9) activation leading to Multi Organ Failure involving Acute Respiratory Distress Syndrome (ARDS) (AOP 377, as adverse outcome)
- Inhibition of Fyna leading to increased mortality via decreased eye size (Microphthalmos) (AOP 399, as adverse outcome)
- GSK3beta inactivation leading to increased mortality via defects in developing inner ear (AOP 410, as adverse outcome)
- Oxidation and antagonism of reduced glutathione leading to mortality via acute renal failure (AOP 413, as adverse outcome)
- Inhibition of AChE and activation of CYP2E1 leading to sensory axonal peripheral neuropathy and mortality (AOP 450, as adverse outcome)
- Estrogen receptor agonism leading to reduced survival and population growth due to renal failure (AOP 536, as key event)
- DBDPE-induced inhibition of mitochondrial complex Ⅰ leading to population decline via neurotoxicity and metabotoxicity. (AOP 564, as adverse outcome)
- Thyroid Peroxidase Inhibition Leading to Reduced, Swimming Performance via Hypomyelination (AOP 605, as adverse outcome)
- Thyroid Hormone Excess Leading to Reduced, Swimming Performance via Hypomyelination (AOP 608, as key event)

How it works:
Increased mortality refers to an increase in the number of individuals dying in an experimental replicate group or in a population over a specific period of time.

How it is measured or detected:
Mortality of animals is generally observed as cessation of the heart beat, breathing (gill or lung movement) and locomotory movements. Mortality is typically measured by observation. Depending on the size of the organism, instruments such as microscopes may be used. The reported metric is mostly the mortality rate: the number of deaths in a given area or period, or from a particular cause.
Depending on the species and the study setup, mortality can be measured:
- in the lab by recording mortality during exposure experiments
- in dedicated setups simulating a realistic situation such as mesocosms or drainable ponds for aquatic species
- in the field, for example by determining age structure after one capture, or by capture-mark-recapture efforts. The latter is a method commonly used in ecology to estimate an animal population's size where it is impractical to count every individual.

Taxonomic applicability:
All living things are susceptible to mortality.